Reaction: NADP+ + D-threo-Isocitrate <-> H+ + NADPH + CO2 + 2-Oxoglutarate (SABIO-RK)
MetaNetX Reaction: MNXR115983
MetaCyc Reaction: ISOCITDEH-RXN

Bacillus subtilis: isocitrate dehydrogenase (NADP+) (EC 1.1.1.42), icd (P39126). Source: Purification and properties of isocitrate dehydrogenase (NADP) from Thermus aquaticus YT-1, Bacillus subtilis-168 and Chlamydomonas reinhardti-Y-2 (PMID 4147570).
  NADP+ + D-threo-Isocitrate => NADPH + H+ + 2-Oxoglutarate + CO2; cofactor Mn2+; rate law Michaelis-Menten; pH 7.5, 25 °C; Km(D-threo-Isocitrate) 9.1e-06 ± 3e-06 M, concentration(Mn2+) 0.001 M
  NADP+ + D-threo-Isocitrate => CO2 + 2-Oxoglutarate + H+ + NADPH; cofactor Mn2+; rate law Michaelis-Menten; pH 7.5, 25 °C; concentration(Mn2+) 0.001 M, Km(NADP+) 2.74e-05 ± 5.7e-06 M
Chlamydomonas reinhardtii: isocitrate dehydrogenase (NADP+) (EC 1.1.1.42). Source: Purification and properties of isocitrate dehydrogenase (NADP) from Thermus aquaticus YT-1, Bacillus subtilis-168 and Chlamydomonas reinhardti-Y-2 (PMID 4147570).
  NADP+ + D-threo-Isocitrate => 2-Oxoglutarate + CO2 + NADPH + H+; cofactor Mn2+; rate law Michaelis-Menten; pH 7.5, 25 °C; concentration(Mn2+) 0.001 M, Km(D-threo-Isocitrate) 1.25e-05 ± 4e-06 M
  NADP+ + D-threo-Isocitrate => H+ + 2-Oxoglutarate + CO2 + NADPH; cofactor Mn2+; rate law Michaelis-Menten; pH 7.5, 25 °C; concentration(Mn2+) 0.001 M, Km(NADP+) 1e-05 ± 3.2e-06 M
Homo sapiens: isocitrate dehydrogenase (NADP+) (EC 1.1.1.42).
  NADP+ + D-threo-Isocitrate => 2-Oxoglutarate + H+ + NADPH + CO2; pH 7.4, 20 °C; concentration(NADP+) 0.0001 M, concentration(Mn2+) 0.002 M, Km(D-threo-Isocitrate) 2.2e-06 M
  D-threo-Isocitrate + NADP+ => H+ + NADPH + CO2 + 2-Oxoglutarate; rate law Competitive inhibition; pH 7.4, 20 °C; Ki(L-threo-Isocitrate) 0.00108 M, concentration(NADP+) 0.0001 M, concentration(Mn2+) 0.012 M
  NADP+ + D-threo-Isocitrate => NADPH + H+ + CO2 + 2-Oxoglutarate; pH 7.4, 20 °C; Km(D-threo-Isocitrate) 2.5e-07 M, concentration(NADP+) 0.0001 M, concentration(Mn2+) 5e-06 to 1 M
Thermus aquaticus: isocitrate dehydrogenase (NADP+) (EC 1.1.1.42), icd (P96083). Source: Purification and properties of isocitrate dehydrogenase (NADP) from Thermus aquaticus YT-1, Bacillus subtilis-168 and Chlamydomonas reinhardti-Y-2 (PMID 4147570).
  NADP+ + D-threo-Isocitrate => 2-Oxoglutarate + H+ + NADPH + CO2; cofactor Mn2+; rate law Michaelis-Menten; pH 7.5, 25 °C; concentration(Mn2+) 0.001 M, Km(D-threo-Isocitrate) 9.7e-06 ± 1.4e-06 M
  D-threo-Isocitrate + NADP+ => NADPH + 2-Oxoglutarate + CO2 + H+; cofactor Mn2+; rate law Michaelis-Menten; pH 7.5, 25 °C; concentration(Mn2+) 0.001 M, Km(NADP+) 1.65e-05 ± 4.7e-06 M
  D-threo-Isocitrate + NADP+ => 2-Oxoglutarate + NADPH + H+ + CO2; cofactor Mn2+; rate law Michaelis-Menten; pH 7.5, 70 °C; concentration(Mn2+) 0.001 M, Km(D-threo-Isocitrate) 1.81e-05 ± 4.7e-06 M
  D-threo-Isocitrate + NADP+ => NADPH + H+ + 2-Oxoglutarate + CO2; cofactor Mn2+; rate law Michaelis-Menten; pH 7.5, 70 °C; Km(NADP+) 3.1e-05 ± 8e-06 M, concentration(Mn2+) 0.001 M